A lipid-related gene of Drosophila melanogaster (LIPID MAPS Proteome Database).

EC Number: 2.8.1.8
Catalytic Activity: Protein N(6)-(octanoyl)lysine + 2 sulfur- (sulfur carrier) + 2 S-adenosyl-L-methionine = protein N(6)- (lipoyl)lysine + 2 (sulfur carrier) + 2 L-methionine + 2 5'- deoxyadenosine.
Cofactor: Name=[4Fe-4S] cluster; Xref=ChEBI:CHEBI:49883; Evidence={ECO:0000255 HAMAP-Rule:MF_03123}; Note=Binds 2 [4Fe-4S] clusters per subunit. One cluster is coordinated with 3 cysteines and an exchangeable S-adenosyl-L- methionine. {ECO:0000255 HAMAP-Rule:MF_03123};
Function: Catalyzes the radical-mediated insertion of two sulfur atoms into the C-6 and C-8 positions of the octanoyl moiety bound to the lipoyl domains of lipoate-dependent enzymes, thereby converting the octanoylated domains into lipoylated derivatives. {ECO:0000255 HAMAP-Rule:MF_03123}.
Pathway: Protein modification; protein lipoylation via endogenous pathway; protein N(6)-(lipoyl)lysine from octanoyl-[acyl-carrier- protein]: step 2/2. {ECO:0000255 HAMAP-Rule:MF_03123}.
Similarity: Belongs to the radical SAM superfamily. Lipoyl synthase family. {ECO:0000255 HAMAP-Rule:MF_03123}.
Subcellular Location: Mitochondrion {ECO:0000255 HAMAP- Rule:MF_03123}.
KEGG pathways: Lipoic acid metabolism; Metabolic pathways
GO function: 4 iron, 4 sulfur cluster binding (IEA); lipoate synthase activity (IEA); metal ion binding (IEA)
GO process: protein lipoylation (IEA)
GO component: mitochondrion (IEA)
Domains: Aldolase-type TIM barrel; Elongator protein 3/MiaB/NifB; Lipoyl synthase; Radical SAM

Together, these records describe Las, Lipoic acid synthase (Drosophila melanogaster).